MNXR185767: reaction in the MetaNetX namespace

Reaction: 2-cis-(+)-abscisic aldehyde (MNXM1998) + Reduced flavin (MNXM728242) + O2 (MNXM735438) = 2-cis-(+)-abscisate (MNXM725931) + Flavin (MNXM729101) + H2O (WATER)
Not balanced or not checked.

The same reaction in each source database:
- ModelSEED rxn44508: O2 + Abscisic aldehyde + Reduced flavin = H2O + 2 H+ + (-)-ABA + Flavin
